Pathway figure: Taxifolin Inhibits 7,12-Dimethylbenz(a)anthracene-induced Breast Carcinogenesis by Regulating AhR/CYP1A1 Signaling Pathway
Paper: Taxifolin Inhibits 7,12-Dimethylbenz(a)anthracene-induced Breast Carcinogenesis by Regulating AhR/CYP1A1 Signaling Pathway. Md. Wasimul Haque, et al. Pharmacogn Mag. 2017 Oct-Dec;13(Suppl 4):S749-S755. PMC5822495
Automatic matches of the figure's words to Homo sapiens gene names (unchecked): CNTN2, AHR, PAH
